RHEA:85311: triacontanoate + ATP + CoA = triacontanoyl-CoA + AMP + diphosphate

Left side:
- triacontanoate: CHEBI:31004; formula C30H59O2, charge -1; SMILES CCCCCCCCCCCCCCCCCCCCCCCCCCCCCC(=O)[O-]
- ATP [ATP(4−)]: CHEBI:30616; formula C10H12N5O13P3, charge -4; SMILES Nc1ncnc2c1ncn2[C@@H]1O[C@H](COP(=O)([O-])OP(=O)([O-])OP(=O)([O-])[O-])[C@@H](O)[C@H]1O
- CoA [coenzyme A(4−)]: CHEBI:57287; formula C21H32N7O16P3S, charge -4; SMILES CC(C)(COP(=O)([O-])OP(=O)([O-])OC[C@H]1O[C@@H](n2cnc3c(N)ncnc32)[C@H](O)[C@@H]1OP(=O)([O-])[O-])[C@@H](O)C(=O)NCCC(=O)NCCS
Right side:
- triacontanoyl-CoA [triacontanoyl-CoA(4−)]: CHEBI:76386; formula C51H90N7O17P3S, charge -4; SMILES CCCCCCCCCCCCCCCCCCCCCCCCCCCCCC(=O)SCCNC(=O)CCNC(=O)[C@H](O)C(C)(C)COP(=O)([O-])OP(=O)([O-])OC[C@H]1O[C@@H](n2cnc3c(N)ncnc32)[C@H](O)[C@@H]1OP(=O)([O-])[O-]
- AMP [adenosine 5'-monophosphate(2−)]: CHEBI:456215; formula C10H12N5O7P, charge -2; SMILES Nc1ncnc2c1ncn2[C@@H]1O[C@H](COP(=O)([O-])[O-])[C@@H](O)[C@H]1O
- diphosphate [diphosphate(3−)]: CHEBI:33019; formula HO7P2, charge -3; SMILES O=P([O-])([O-])OP(=O)([O-])O
Reaction SMILES (left to right): CCCCCCCCCCCCCCCCCCCCCCCCCCCCCC(=O)[O-].NC1=NC=NC2=C1N=CN2[C@@H]1O[C@H](COP(=O)([O-])OP(=O)([O-])OP(=O)([O-])[O-])[C@@H](O)[C@H]1O.CC(C)(COP(=O)([O-])OP(=O)([O-])OC[C@H]1O[C@@H](N2C=NC3=C2N=CN=C3N)[C@H](O)[C@@H]1OP(=O)([O-])[O-])[C@@H](O)C(=O)NCCC(=O)NCCS>>CCCCCCCCCCCCCCCCCCCCCCCCCCCCCC(=O)SCCNC(=O)CCNC(=O)[C@H](O)C(C)(C)COP(=O)([O-])OP(=O)([O-])OC[C@H]1O[C@@H](N2C=NC3=C2N=CN=C3N)[C@H](O)[C@@H]1OP(=O)([O-])[O-].NC1=NC=NC2=C1N=CN2[C@@H]1O[C@H](COP(=O)([O-])[O-])[C@@H](O)[C@H]1O.O=P([O-])([O-])OP(=O)([O-])O
Status: preliminary, chemically balanced.
Comment: Inferred from experimental evidence in parent RHEA:54536.
Specific form of: a very long-chain fatty acid + ATP + CoA = a very long-chain fatty acyl-CoA + AMP + diphosphate (RHEA:54536)

Literature: PMID:35951481
